Carnitine O-palmitoyltransferase 1, brain isoform (gene CPT1C, UniProt Q8TCG5, HMDBP00312, locus 19q13.33); also called CPT IC, CPT1-B, CPTI-B, Carnitine O-palmitoyltransferase I, brain isoform, Carnitine palmitoyltransferase 1C

Organism: Homo sapiens
Type: enzyme
EC: 3.1.2.22
Location: Membrane; Multi-pass membrane protein; Mitochondrion outer membrane
General function: Involved in acyltransferase activity
Domains: Carn_acyltransf (PF00755)

Reactions:
reaction R01923 (experimental data)

Associated metabolites:
L-Carnitine; Palmityl-CoA; Palmitoylcarnitine; Coenzyme A

Pathways:
Adipocytokine signaling pathway (map04920); fatty acid beta-oxidation; fatty acid metabolism; PPAR signaling pathway (map03320)

Gene Ontology:
Biological process: fatty acid beta-oxidation; carnitine metabolic process
Cellular component: endoplasmic reticulum membrane; cell junction; mitochondrial outer membrane; integral to membrane; synapse
Function: transferase activity, transferring groups other than amino-acyl groups; catalytic activity; transferase activity; transferase activity, transferring acyl groups; transferase activity, transferring acyl groups other than amino-acyl groups; acyltransferase activity
Molecular function: carnitine O-palmitoyltransferase activity

References:
PMID 14702039, PMID 15489334, PMID 17974005, PMID 12376098